Slc18a2 (MGI:MGI:106677)
Organism: Mus musculus
Type: Gene Ontology causal activity model

Annotated activities:
- Slc18a2 acts causally upstream of or within post-embryonic development [PMID 9275230]
- Slc18a2 acts causally upstream of or within locomotory behavior [PMID 9275230]
- Slc18a2 acts causally upstream of or within response to toxic substance [PMID 9275230]
- Slc18a2 acts causally upstream of or within response to amphetamine [PMID 9275230]